# CRTAM+ gamma-delta T cells
Organism: Homo sapiens
Source: CellTypist, cell subtype

Members (10):
- CD3D, GCSAM, IKZF2, ITGAD, KLRD1, TRBV10-3, TRDC, TRDV1, TYROBP, VCAM1